caffeine dehydrogenase
EC 1.17.5.2
Class: Oxidoreductases > Acting on CH or CH2 groups > With a quinone or similar compound as acceptor
Systematic name: caffeine:ubiquinone oxidoreductase

## Reaction
caffeine + ubiquinone + H2O = 1,3,7-trimethylurate + ubiquinol

## Reactions in KEGG
Caffeine + Ubiquinone + H2O <=> 1,3,7-Trimethyluric acid + Ubiquinol (R07980)

## Substrates
caffeine; ubiquinone; H2O

## Products
1,3,7-trimethylurate; ubiquinol

## Pathways
Caffeine metabolism (map00232)
Microbial metabolism in diverse environments (map01120)

## Comment
This enzyme, characterized from the soil bacterium Pseudomonas sp. CBB1, catalyses the incorporation of an oxygen atom originating from a water molecule into position C-8 of caffeine. It can also use theobromine as substrate. The enzyme utilizes short-tail ubiquinones as the preferred electron acceptor.

## Orthologs
caffeine dehydrogenase subunit gamma (cdhC, K21675)
caffeine dehydrogenase subunit alpha (cdhA, K21673)
caffeine dehydrogenase subunit beta (cdhB, K21674)

## History
EC 1.17.5.2 created 2010

## References
Yu CL et al. A novel caffeine dehydrogenase in Pseudomonas sp. strain CBB1 oxidizes caffeine to trimethyluric acid. J Bacteriol 190:772-6 (2008) PMID:17981969
